Curated chemical-gene interactions, Comparative Toxicogenomics Database
Organism: Eisenia fetida

The compound results in increased expression of protein:
- CASP8, CSF1R, CTSB, PGM2, PKMB, SDHA, SOD2 (PMID 21136600)
- HSP70, HSPA1A, MT2 (PMID 15734587)

The compound results in decreased expression of protein:
- ATPSYNBETA, COX1, CSB-1, FAM110D, NRXN1, SCINLA, TUBA8 (PMID 21136600)

The compound results in decreased expression of mRNA:
- BMA-TTN-1, IVD (PMID 20674023)

The compound results in increased expression of mRNA:
- CALR (PMID 23513694)
- SCINLA (PMID 21136600)

Interactions in context:
- [the compound co-treated with lead chloride co-treated with zinc chloride] results in decreased expression of COX1 mRNA (PMID 18634820)
- [the compound co-treated with lead chloride co-treated with zinc chloride] results in increased expression of CYTB mRNA (PMID 18634820)
- [the compound co-treated with lead chloride co-treated with zinc chloride] results in increased expression of MRPS16 mRNA (PMID 18634820)
- [the compound co-treated with lead chloride co-treated with zinc chloride] results in decreased expression of PVALB mRNA (PMID 18634820)
- [the compound co-treated with lead chloride co-treated with zinc chloride] results in increased expression of TPT1 mRNA (PMID 18634820)

Compound: Cadmium Chloride (MeSH D019256)
